# HCMV IE2-86 to cell cycle G1/S
KEGG network element N00422, Homo sapiens
Type: Pathogen

[Definition]
IE2-86 -> RB1 // E2F

[Steps]
1. IE2-86 (UL122) acts upstream of RB1.
2. RB1 has lost its interaction with E2F (E2F1, E2F2, E2F3).

[Perturbants]
- K22775 (IE2-86)  UL122; Cytomegalovirus viral transcription factor IE2

[Genes]
- RB1; RB transcriptional corepressor 1 (GeneID 5925)
- E2F1; E2F transcription factor 1 (GeneID 1869)
- E2F2; E2F transcription factor 2 (GeneID 1870)
- E2F3; E2F transcription factor 3 (GeneID 1871)

[Network maps]
- Human cytomegalovirus (HCMV) (nt06167)

[Pathways]
- Human cytomegalovirus infection (hsa05163)

[Diseases]
- Cytomegalovirus infection (H00368)

[References]
- Cinatl J Jr et al. Oncomodulatory signals by regulatory proteins encoded by human cytomegalovirus: a novel role for viral infection in tumor progression. FEMS Microbiol Rev 28:59-77 (2004) doi:10.1016/j.femsre.2003.07.005
- Castillo JP and Kowalik TF. Human cytomegalovirus immediate early proteins and cell growth control. Gene 290:19-34 (2002) doi:10.1016/S0378-1119(02)00566-8
- Michaelis M et al. The story of human cytomegalovirus and cancer: increasing evidence and open questions. Neoplasia 11:1-9 (2009) doi:10.1593/neo.81178
